MNXR194382: reaction in the MetaNetX namespace

Reaction: berkeleyone B + CO2 + succinate + H2O = preaustinoid A1 + 2-oxoglutarate + O2
Mass and charge balanced.

The same reaction in each source database:
- Rhea 65184: preaustinoid A1 + 2-oxoglutarate + O2 = berkeleyone B + succinate + CO2 + H2O
